Osmoregulated periplasmic glucan (OPG) biosynthesis in Shigella dysenteriae serotype 1 (strain Sd197)

Class: Glycan metabolism

Member: Glucans biosynthesis protein C, gene mdoC (SDY_2303), UniProt Q32E75, EC 2.1.-.-
  Location: Cell membrane; Multi-pass membrane protein
  Function: Necessary for the succinyl substitution of periplasmic glucans. Could catalyze the transfer of succinyl residues from the cytoplasmic side of the membrane to the nascent glucan backbones on the periplasmic side of the membrane.
  Evidence for the pathway: by sequence model
Member: Glucans biosynthesis protein D, gene mdoD (SDY_1756), UniProt Q32FN2
  Location: Periplasm
  Function: Probably involved in the control of the structural glucose backbone of osmoregulated periplasmic glucans (OPGs).
  Evidence for the pathway: by sequence model
Member: Glucans biosynthesis protein G, gene mdoG (SDY_2302), UniProt Q32E76
  Location: Periplasm
  Function: Involved in the biosynthesis of osmoregulated periplasmic glucans (OPGs).
  Evidence for the pathway: by sequence model
